Transcription factor: HSF1 (heat shock transcription factor 1)
Organism: Homo sapiens
Source: CollecTRI
Content: signed transcription factor to target gene interactions collected from curated and text-mined resources

Activated targets (31):
- FAS (Fas cell surface death receptor): ExTRI, GEREDB, NTNU curated; PMID 20396959
- HSPA4 (heat shock protein family A (Hsp70) member 4): DoRothEA-A, ExTRI, HTRI, NTNU curated, TRRUST; PMID 10440232, 12007842, 12064483, 12782657, 12805380, 12813038, 14673132, 1508207, 15777846, 16447264, 16554822, 18197143 and 25 more
- CXCL1 (C-X-C motif chemokine ligand 1): CytReg; PMID 21266308
- HSPA6 (heat shock protein family A (Hsp70) member 6): SIGNOR; PMID 12813038
- TTR (transthyretin): ExTRI, NTNU curated; PMID 24849358
- FOXM1 (forkhead box M1): ExTRI, NTNU curated; PMID 23192351
- SERPINE1 (serpin family E member 1): ExTRI, TRRUST; PMID 17259369, 18597060, 19401454
- TNF (tumor necrosis factor): CytReg, ExTRI, GEREDB, NTNU curated, TRRUST; PMID 10328874, 10734139, 11734555, 15198852, 18689673, 19846753, 20221720, 22105779, 24196691, 25024384, 25053922
- PDZD2 (PDZ domain containing 2): GEREDB; PMID 20834230
- ATG7 (autophagy related 7): ExTRI, NTNU curated, TRRUST; PMID 23386620
- HSP90AA1 (heat shock protein 90 alpha family class A member 1): ExTRI, GEREDB; PMID 10440232, 15706094, 17965413, 19818013, 20045681, 20668218, 21932106, 9880553
- HSPA1A (heat shock protein family A (Hsp70) member 1A): DoRothEA-A, ExTRI, NTNU curated, Pavlidis2021, TRRUST; PMID 1508207, 16012946, 16460681, 1717345, 17897941, 20692357, 21932106, 22797943, 23212905, 23874968, 24041570, 2674689 and 2 more
- CXCL5 (C-X-C motif chemokine ligand 5): CytReg; PMID 21266308
- CRYAB (crystallin alpha B): ExTRI, GEREDB; PMID 12356732, 15706094, 20834230, 23264262, 9665826, 9837746
- CXCL2 (C-X-C motif chemokine ligand 2): CytReg; PMID 21266308
- KCNA5 (potassium voltage-gated channel subfamily A member 5): GEREDB; PMID 18502196
- IL6 (interleukin 6): CytReg, ExTRI; PMID 10328874, 11866474, 11893605, 17766920, 22105779, 23636453, 23733891, 24532586
- MICA (MHC class I polypeptide-related sequence A): ExTRI, TRRUST; PMID 19139882, 23686482, 23902341
- HSPA1B (heat shock protein family A (Hsp70) member 1B): ExTRI, Pavlidis2021, TRRUST; PMID 11423545, 18434628, 19336471, 20692357, 21085490, 21932106, 24041570
- POLK (DNA polymerase kappa): ExTRI, TRRUST; PMID 22227292
- LDHA (lactate dehydrogenase A): ExTRI, TRRUST; PMID 19668225
- ZFAND2A (zinc finger AN1-type containing 2A): ExTRI, NTNU curated; PMID 20185824, 24619424
- DLG1 (discs large MAGUK scaffold protein 1): ExTRI, NTNU curated; PMID 21232033
- PHLDA1 (pleckstrin homology like domain family A member 1): GEREDB; PMID 17024176
- TRPV1 (transient receptor potential cation channel subfamily V member 1): ExTRI, NTNU curated; PMID 22427437
- CLU (clusterin): ExTRI, GEREDB; PMID 15313936, 16541486, 19353783
- NAT1 (N-acetyltransferase 1): ExTRI, GEREDB, TRRUST; PMID 20176657
- CSF3 (colony stimulating factor 3): CytReg, ExTRI; PMID 21455770
- MICB (MHC class I polypeptide-related sequence B): TRRUST; PMID 19139882
- HSPA7 (heat shock protein family A (Hsp70) member 7 (pseudogene)): ExTRI, GEREDB; PMID 11162511, 11866474, 8940068
- CXCL8 (C-X-C motif chemokine ligand 8): CytReg, ExTRI; PMID 10328874, 18367728, 21266308

Repressed targets (7):
- BAG3 (BAG cochaperone 3): DoRothEA-A, ExTRI, HTRI, TRRUST; PMID 19006120, 20692357, 23983126
- XAF1 (XIAP associated factor 1): ExTRI, GEREDB, NTNU curated; PMID 16303760, 18546582
- CDKN1A (cyclin dependent kinase inhibitor 1A): ExTRI, TRRUST; PMID 20622894
- SESN3 (sestrin 3): ExTRI, NTNU curated, TRRUST; PMID 23388456
- CSF1R (colony stimulating factor 1 receptor): ExTRI, GEREDB; PMID 11866474
- HSD17B6 (hydroxysteroid 17-beta dehydrogenase 6): ExTRI, TRRUST; PMID 10684980, 16278218, 19818013, 25053922
- GUCA2B (guanylate cyclase activator 2B): TRRUST; PMID 22129966

Targets with no sign in the literature, counted as activated by default (65):
- ABCB1 (ATP binding cassette subfamily B member 1): ExTRI, TRRUST; PMID 10816597, 16382149
- ABCB6 (ATP binding cassette subfamily B member 6 (LAN blood group)): ExTRI; PMID 24165036
- ATF3 (activating transcription factor 3): GEREDB; PMID 20018623
- BACE1 (beta-secretase 1): ExTRI; PMID 14701757
- CDKN1B (cyclin dependent kinase inhibitor 1B): ExTRI; PMID 20566634
- CRYGA (crystallin gamma A): ExTRI, NTNU curated, TRRUST; PMID 19250318
- CRYGB (crystallin gamma B): ExTRI, NTNU curated, TRRUST; PMID 19250318
- CRYGC (crystallin gamma C): ExTRI; PMID 19250318
- CSF2 (colony stimulating factor 2): ExTRI; PMID 21455770
- CXCL3 (C-X-C motif chemokine ligand 3): ExTRI; PMID 21266308
- CYLC1 (cylicin 1): ExTRI; PMID 15611166
- DNAJB1 (DnaJ heat shock protein family (Hsp40) member B1): ExTRI, NTNU curated; PMID 22797943
- ERBB2 (erb-b2 receptor tyrosine kinase 2): ExTRI; PMID 24384723
- EYA1 (EYA transcriptional coactivator and phosphatase 1): ExTRI; PMID 17519035
- FASLG (Fas ligand): ExTRI; PMID 15611244, 20150914
- FKBP4 (FKBP prolyl isomerase 4): TRRUST; PMID 20692357
- FLT1 (fms related receptor tyrosine kinase 1): ExTRI; PMID 11734555
- FOS (Fos proto-oncogene, AP-1 transcription factor subunit): ExTRI, NTNU curated; PMID 11026560, 9341107
- FUT4 (fucosyltransferase 4): ExTRI, TRRUST; PMID 23959823
- GAST (gastrin): ExTRI; PMID 17427945
- HBG1 (hemoglobin subunit gamma 1): ExTRI; PMID 24314748
- HLA-G (major histocompatibility complex, class I, G): ExTRI, TRRUST; PMID 11005379
- HOPX (HOP homeobox): TRRUST; PMID 22669480
- HSF1 (heat shock transcription factor 1): ExTRI; PMID 11801594, 12782657, 14673135, 19337383, 19674105, 20449593, 21455948, 22347460, 23055521, 23180277, 24465598, 9011567
- HSF2 (heat shock transcription factor 2): GEREDB; PMID 8441385
- HSP90AA2P (heat shock protein 90 alpha family class A member 2, pseudogene): ExTRI; PMID 11423545, 17427945, 8078944
- HSP90AB1 (heat shock protein 90 alpha family class B member 1): ExTRI; PMID 15221402, 20185824, 20817212, 21932106, 24384723
- HSP90B2P (heat shock protein 90 beta family member 2, pseudogene): ExTRI; PMID 10856293, 11820785, 12917326, 14707147, 15152009, 15221402, 15364926, 15497507, 15611166, 16007186, 16554822, 17213196 and 10 more
- HSPA9 (heat shock protein family A (Hsp70) member 9): ExTRI; PMID 15221402
- HSPB1 (heat shock protein family B (small) member 1): ExTRI; PMID 10684980, 18263706, 20185824, 20620219, 21932106, 23733891
- HSPB2 (heat shock protein family B (small) member 2): GEREDB; PMID 19221897
- HYPK (huntingtin interacting protein K): ExTRI; PMID 24361604, 24465598
- ICAM1 (intercellular adhesion molecule 1): ExTRI; PMID 10328874
- IL10 (interleukin 10): ExTRI; PMID 22549481
- IL1B (interleukin 1 beta): CytReg, ExTRI, GOA, TRRUST; PMID 10328874, 11801594, 12468538, 22467534, 8926278
- INS (insulin): ExTRI; PMID 20817212
- JUN (Jun proto-oncogene, AP-1 transcription factor subunit): ExTRI, NTNU curated, TRRUST; PMID 24127737
- KRAS (KRas proto-oncogene, GTPase): ExTRI; PMID 11189444
- LEFTY2 (left-right determination factor 2): GEREDB; PMID 12646161
- MAP3K14 (mitogen-activated protein kinase kinase kinase 14): ExTRI, TRRUST; PMID 14655047, 15501017, 19381566, 9801140
- MCL1 (MCL1 apoptosis regulator, BCL2 family member): ExTRI; PMID 18599869
- NFIX (nuclear factor I X): ExTRI; PMID 19337383
- NFKB1 (nuclear factor kappa B subunit 1): TRRUST; PMID 18689673
- NR4A3 (nuclear receptor subfamily 4 group A member 3): ExTRI; PMID 21803736
- PHB1 (prohibitin 1): ExTRI; PMID 21155232
- PRKACA (protein kinase cAMP-activated catalytic subunit alpha): ExTRI; PMID 15545649
- PTGS2 (prostaglandin-endoperoxide synthase 2): ExTRI, NTNU curated; PMID 22347460
- RELA (RELA proto-oncogene, NF-kB subunit): TRRUST; PMID 18689673
- RGS2 (regulator of G protein signaling 2): ExTRI; PMID 23587726
- SERPINH1 (serpin family H member 1): ExTRI; PMID 11994473, 21932106
- SLC1A2 (solute carrier family 1 member 2): ExTRI; PMID 21098017
- SLC22A5 (solute carrier family 22 member 5): GEREDB; PMID 17884651
- SLC26A4 (solute carrier family 26 member 4): ExTRI; PMID 24429828
- SLC6A6 (solute carrier family 6 member 6): ExTRI; PMID 23180277
- SOCS3 (suppressor of cytokine signaling 3): ExTRI; PMID 16706108
- SPI1 (Spi-1 proto-oncogene): ExTRI; PMID 24504023
- SPMAP2 (sperm microtubule associated protein 2): ExTRI; PMID 21455770
- ST8SIA4 (ST8 alpha-N-acetyl-neuraminide alpha-2,8-sialyltransferase 4): ExTRI; PMID 21205885
- STIP1 (stress induced phosphoprotein 1): TRRUST; PMID 20692357, 22669480
- SUMO1 (small ubiquitin like modifier 1): ExTRI; PMID 11514557
- TACR1 (tachykinin receptor 1): ExTRI; PMID 17519035
- TP53 (tumor protein p53): ExTRI; PMID 19295133
- TXN (thioredoxin): ExTRI; PMID 9374530
- UBB (ubiquitin B): TRRUST; PMID 20692357
- VAMP2 (vesicle associated membrane protein 2): ExTRI; PMID 24376402
